Schematic diagram for the signalling pathways related to the EMT and airway remodelling in response to TGF‐B1
DEK‐targeting aptamer DTA‐64 attenuates bronchial EMT‐mediated airway remodelling by suppressing TGF‐β1/Smad, MAPK and PI3K signalling pathway in asthma. Yilan Song, et al. J Cell Mol Med. 2020 Dec;24(23):13739-13750. PMC7754001, FIGURE 7

Schematic diagram for the signalling pathways related to the EMT and airway remodelling in response to TGF‐β1. TGF‐β1 binds to its ligands, a heterotetrameric receptor complex of two type I (TGF‐βRI) and type II receptors (TGF‐βRII), which then actives Smad family members, followed by trans‐locating into the nucleus to modulate target genes. This is often termed as canonical Smad signalling pathway. TGF‐β1 also activates Smad‐independent signalling pathways, such as p38 MAPK, JNK, ERK1/2 and PI3K/ AKT/mTOR. DEK may induce expression of TGF‐β1, which are secreted into the extracellular to amplify TGF‐β1 activity by autocrine and paracrine mechanisms

Automatic matches of the figure's words to Homo sapiens gene names (unchecked): SMAD2, SMAD3, SMAD4, DEK
